Target: CLDN8
Organism: Homo sapiens
Identifier: P56748
Protein name: Claudin-8

Regulation collected from pathway and interaction resources:
- TJP1 (Tight junction protein 1) acts on CLDN8 [BioGRID, Cellinker, HPRD, Wang; PMID 31262043, 10601346]
- CLDN19 (Claudin-19) acts on CLDN8 [CellCall, Cellinker, Wang; PMID 28605828]
- MPDZ (Multiple PDZ domain protein) acts on CLDN8 [Cellinker, Wang; PMID 12839333]
- TJP2 (Tight junction protein 2) acts on CLDN8 [Cellinker, Wang; PMID 10601346]
- TJP3 (Tight junction protein ZO-3) acts on CLDN8 [Cellinker, Wang; PMID 10601346]

Intercellular roles and location: adhesion, cell adhesion, cell surface, intracellular, plasma membrane, receptor, tight junction, transmembrane